MNXR163684: (8Z,11Z)-icosadienoyl-CoA,ferrocytochrome-b5:oxygen oxidoreductase (5,6-cis-dehydrogenating)

Reaction: (8Z,11Z)-eicosadienoyl-CoA (MNXM1371775) + 2 Ferrocytochrome b5 (MNXM726616) + O2 (MNXM735438) = (5Z,8Z,11Z)-eicosatrienoyl-CoA (MNXM1371778) + 2 Ferricytochrome b5 (MNXM726598) + 2 H2O (WATER)
Not balanced or not checked.
Compounds:
- (8Z,11Z)-eicosadienoyl-CoA (MNXM1371775; chebi:78670), C41H66N7O17P3S, charge -4, SMILES CCCCCCCC/C=C\C/C=C\CCCCCCC(=O)SCCNC(=O)CCNC(=O)[C@H](O)C(C)(C)COP(=O)([O-])OP(=O)([O-])OC[C@H]1O[C@@H](N2C=NC3=C2N=CN=C3N)[C@H](O)[C@@H]1OP(=O)([O-])[O-]
- Ferrocytochrome b5 (MNXM726616; keggC:C00999)
- O2 (MNXM735438; chebi:15379), O2, charge 0, SMILES O=O
- (5Z,8Z,11Z)-eicosatrienoyl-CoA (MNXM1371778; chebi:234423), C41H64N7O17P3S, charge -4, SMILES CCCCCCCC/C=C\C/C=C\C/C=C\CCCC(=O)SCCNC(=O)CCNC(=O)[C@H](O)C(C)(C)COP(=O)([O-])OP(=O)([O-])OC[C@H]1O[C@@H](N2C=NC3=C2N=CN=C3N)[C@H](O)[C@@H]1OP(=O)([O-])[O-]
- Ferricytochrome b5 (MNXM726598; keggC:C00996)
- H2O (WATER; mnx:WATER), H2O, charge 0, SMILES [H]O[H]
EC numbers: 1.14.19.44 (acyl-CoA (8-3)-desaturase)

The same reaction in each source database:
- KEGG R12169 ((8Z,11Z)-icosadienoyl-CoA,ferrocytochrome-b5:oxygen oxidoreductase (5,6-cis-dehydrogenating)): (8Z,11Z)-Icosadienoyl-CoA + 2 Ferrocytochrome b5 + Oxygen + 2 H+ <=> (5Z,8Z,11Z)-Icosatrienoyl-CoA + 2 Ferricytochrome b5 + 2 H2O
